MNXR153833: Transport of 18 Hydroxy Arachidonic Acid, Extracellular Space, Active Transport

Reaction: (18R)-hydroxy-(5Z,8Z,11Z,14Z)-eicosatetraenoate (MNXM14054) [side 1] + H(+) (MNXM1) [side 2] + ADP (MNXM40333) [side 2] + phosphate (MNXM9) [side 2] = (18R)-hydroxy-(5Z,8Z,11Z,14Z)-eicosatetraenoate (MNXM14054) [side 2] + ATP (MNXM3) [side 2] + H2O (WATER) [side 2]
Mass and charge balanced. Transport between compartments.
Compounds:
- (18R)-hydroxy-(5Z,8Z,11Z,14Z)-eicosatetraenoate (MNXM14054; chebi:90790), C20H31O3, charge -1, SMILES CC[C@@H](O)CC/C=C\C/C=C\C/C=C\C/C=C\CCCC(=O)[O-]
- H(+) (MNXM1; mnx:PROTON), H, charge 1, SMILES [H+]
- ADP (MNXM40333; chebi:456216), C10H12N5O10P2, charge -3, SMILES NC1=NC=NC2=C1N=CN2[C@@H]1O[C@H](COP(=O)([O-])OP(=O)([O-])[O-])[C@@H](O)[C@H]1O
- phosphate (MNXM9; chebi:43474), HO4P, charge -2, SMILES [H]OP(=O)([O-])[O-]
- ATP (MNXM3; chebi:30616), C10H12N5O13P3, charge -4, SMILES NC1=NC=NC2=C1N=CN2[C@@H]1O[C@H](COP(=O)([O-])OP(=O)([O-])OP(=O)([O-])[O-])[C@@H](O)[C@H]1O
- H2O (WATER; mnx:WATER), H2O, charge 0, SMILES [H]O[H]

The same reaction in each source database:
- BiGG 18HARACHDte (Transport of 18 Hydroxy Arachidonic Acid, Extracellular Space, Active Transport): ADP C10H12N5O10P2 [cytosol] + H+ [cytosol] + Phosphate [cytosol] + 18 hydroxy arachidonic acid [extracellular] = ATP C10H12N5O13P3 [cytosol] + H2O H2O [cytosol] + 18 hydroxy arachidonic acid [cytosol]
- BiGG 18HARACHDtr (Transport of 18 Hydroxy Arachidonic Acid, Endoplasmatic Reticulum, Active Transport): H+ [endoplasmic reticulum] + Phosphate [endoplasmic reticulum] + ADP C10H12N5O10P2 [endoplasmic reticulum] + 18 hydroxy arachidonic acid [cytosol] = H2O H2O [endoplasmic reticulum] + 18 hydroxy arachidonic acid [endoplasmic reticulum] + ATP C10H12N5O13P3 [endoplasmic reticulum]
- VMH 18HARACHDte: Water [cytosol] + ATP [cytosol] + 18 hydroxy arachidonic acid [cytosol] => h [cytosol] + ADP [cytosol] + hydrogenphosphate [cytosol] + 18 hydroxy arachidonic acid [extracellular]
- VMH 18HARACHDtr: Water [endoplasmic reticulum] + ATP [endoplasmic reticulum] + 18 hydroxy arachidonic acid [endoplasmic reticulum] => ADP [endoplasmic reticulum] + h [endoplasmic reticulum] + hydrogenphosphate [endoplasmic reticulum] + 18 hydroxy arachidonic acid [cytosol]
